phenyl-N-(sulfonatooxy)methanimidothioate sulfate/sulfur-lyase (nitrile-forming)
KEGG reaction R13795

Equation
Phenyl-N-(sulfonatooxy)methanimidothioate <=> Phenylacetonitrile + Sulfate + Sulfur

Substrate-product pairs
* Phenylacetonitrile / Phenyl-N-(sulfonatooxy)methanimidothioate (RC03628)

Pathways
* Glucosinolate metabolism (map00966)
* Biosynthesis of secondary metabolites (map01110)

Orthologs
* thiohydroximate-O-sulfate sulfate/sulfur-lyase (nitrile-forming) (NSP, K26380): Arabidopsis NSP2, NSP3, NSP1, NSP4, NSP5

References
* Kong XY et al. Characterization of recombinant nitrile-specifier proteins (NSPs) of Arabidopsis  thaliana: dependency on Fe(II) ions and the effect of glucosinolate substrate and  reaction conditions. Phytochemistry 84:7-17 (2012) PMID:22954730
